Reaction: (6R)-L-erythro-5,6,7,8-tetrahydrobiopterin (MNXM1364259) + 1-O-(1,2-saturated-alkyl)-sn-glycerol (MNXM728900) + O2 (MNXM735438) = a 1-(1-hydroxyalkyl)-sn-glycerol (MNXM5414) + (6R)-L-erythro-6,7-dihydrobiopterin (MNXM730235) + H2O (WATER)
Not balanced or not checked.

The same reaction in each source database:
- Rhea: 1-O-(1,2-saturated-alkyl)-sn-glycerol + (6R)-L-erythro-5,6,7,8-tetrahydrobiopterin + O2 = a 1-(1-hydroxyalkyl)-sn-glycerol + (6R)-L-erythro-6,7-dihydrobiopterin + H2O

Names: alkylglycerol monooxygenase
EC numbers: 1.14.16.5 (alkylglycerol monooxygenase)
Source identifiers: Rhea 36255
MetaNetX MNXR167155
